A KEGG ortholog group

Name of this ortholog: N-acetyl-anhydromuramoyl-L-alanine amidase
KEGG ortholog K03806
Symbol: ampD
EC: 3.5.1.28

[Genes in model organisms]
- Escherichia coli K-12 MG1655: ampD
- Pseudomonas aeruginosa PAO1: ampD
